# ZHP-3-ZHP-4 meiotic pro-crossover complex
Organism: Caenorhabditis elegans
Complex Portal accession: CPX-5802

Required for crossover formation and subsequent chromosome segregation during meiotic recombination. During meiotic pachytene, recruited by the ZHP-1-ZHP-2 heterodimer (CPX-5801) to designated crossover sites along the recombination intermediate to stabilizes other pro-crossover factors such as rmh-1 (P91399), msh-5 (Q19272) and cosa-1 (Q9BL45). This in turn faciliates crossover and the formation of chiasma in each meiotic nucleus at the late pachytene stage of meiosis.

Gene Ontology: meiotic chromosome segregation (GO:0045132); chromosome (GO:0005694); reciprocal meiotic recombination (GO:0007131); chiasma assembly (GO:0051026); recombination hotspot binding (GO:0010844)

Components:
1. zhp-3 (Zip homologous protein 3, UniProt C6KRL6)
2. zhp-4 (Zip homologous protein 4, UniProt Q8MYP1)

Evidence: biological system reconstruction evidence based on inference from background scientific knowledge used in manual assertion (ECO:0005547)
References: PMID 29521627, PMID 30379819